Organism: Caulobacter vibrioides (strain ATCC 19089 / CIP 103742 / CB 15) (Caulobacter crescentus)

Sub-pathway: CoA from (R)-pantothenate
Step 1 of 5: Type III pantothenate kinase, gene coaX (CC_1935), UniProt Q9A6Z1, EC 2.7.1.33
  (R)-pantothenate + ATP = (R)-4'-phosphopantothenate + ADP + H(+) [RHEA:16373]
  Cofactors: NH4(+), K(+)
  Location: Cytoplasm
  Function: Catalyzes the phosphorylation of pantothenate (Pan), the first step in CoA biosynthesis.
  Evidence for the pathway: by sequence model
Step 4 of 5: Phosphopantetheine adenylyltransferase, gene coaD (CC_1581), UniProt P58103, EC 2.7.7.3
  (R)-4'-phosphopantetheine + ATP + H(+) = 3'-dephospho-CoA + diphosphate [RHEA:19801]
  Cofactors: Mg(2+)
  Location: Cytoplasm
  Function: Reversibly transfers an adenylyl group from ATP to 4'-phosphopantetheine, yielding dephospho-CoA (dPCoA) and pyrophosphate.
  Evidence for the pathway: by sequence model
Step 5 of 5: Dephospho-CoA kinase, gene coaE (CC_0004), UniProt P58100, EC 2.7.1.24
  3'-dephospho-CoA + ATP = ADP + CoA + H(+) [RHEA:18245]
  Location: Cytoplasm
  Evidence for the pathway: by sequence model

Pathway: coenzyme A biosynthesis (cofactor biosynthesis) in Caulobacter vibrioides (strain ATCC 19089 / CIP 103742 / CB 15) (Caulobacter crescentus).
